Pathway figure: Pharmacological Properties of 4′, 5, 7-Trihydroxyflavone (Apigenin) and Its Impact on Cell Signaling Pathways
Paper: Pharmacological Properties of 4′, 5, 7-Trihydroxyflavone (Apigenin) and Its Impact on Cell Signaling Pathways. Rameesha Abid, et al. Molecules. 2022 Jul;27(13):4304. PMC9267958, F3
Automatic matches of the figure's words to Homo sapiens gene names (unchecked): SMAD3, IFNG, SRC, STAT3, STAT1
Automatic matches of the figure's words to Mus musculus gene names (unchecked): Smad3, Ifng, Src, Stat3, Stat1

Caption: Inhibition of JAK/STAT pathway by apigenin.
